srk1
Schizosaccharomyces pombe, Gene Ontology annotations (PomBase)

Regulator gene: SPCC1322.08, MAPK-activated protein kinase Srk1

Targets (2):
- cdc25 (SPAC24H6.05), protein tyrosine phosphatase Cdc25: target of protein serine/threonine kinase activity, direct assay, during or as part of cellular response to salt stress, negative regulation of G2/M transition of mitotic cell cycle, PMID 15629716; target of protein serine/threonine kinase activity, direct assay, during or as part of cellular hyperosmotic salinity response, negative regulation of G2/M transition of mitotic cell cycle, PMID 18272791
- srk1 (SPCC1322.08), MAPK-activated protein kinase Srk1: target of protein serine/threonine kinase activity, direct assay, PMID 15629716; target of protein serine/threonine kinase activity, direct assay, PMID 18272791
